Pathway figure: Glycerophospholipid metabolic pathway in CAP patients treated with PCF
Paper: Efficacy and metabolomic analysis of the pneumonia compound formulation against community-acquired pneumonia: an observational controlled before-after clinical trial. Ying Zhou, et al. BMC Infect Dis. 2025;25(NA). PMC11956265, F7

Caption: Glycerophospholipid metabolic pathway in CAP patients treated with PCF. Red arrows represent ups, blue arrows represent downs
